Dppa4 (MGI:MGI:2157525)
GO-CAM causal activity model. Organism: Mus musculus.

Annotated activities:
- Dppa4 acts causally upstream of or within lung-associated mesenchyme development (results in development of lung) [mutant phenotype: PMID 21896782]
Other statements:
- Dppa4 (located in nucleus) [direct assay: PMID 21896782]